One lipid class (a kind of Ganglioside GD3), from SwissLipids.
SMILES: CCCCCCCCCCCCC\C=C\[C@@H](O)[C@H](CO[C@@H]1O[C@H](CO)[C@@H](O[C@@H]2O[C@H](CO)[C@H](O)[C@H](O[C@@]3(C[C@H](O)[C@@H](NC(C)=O)[C@@H](O3)[C@H](O)[C@@H](CO)O[C@@]3(C[C@H](O)[C@@H](NC(C)=O)[C@@H](O3)[C@H](O)[C@H](O)CO)C([O-])=O)C([O-])=O)[C@H]2O)[C@H](O)[C@H]1O)NC([*])=O

This is Ganglioside GD3 (d18:1(4E)).